Ionotropic GABA receptor activation inhibiting neurotransmission and leading to mortality
Homo sapiens pathway, WikiPathways WP5674
Classified as: brain disease pathway; neuron

Molecular Adverse Outcome Pathway for AOP 160, "Ionotropic gamma-aminobutyric acid receptor activation mediated neurotransmission inhibition leading to mortality". Key Event nodes and the relationships between them are from AOP-Wiki RDF 97191db (2026-08-01); the green pathway nodes are the molecular pathways mapped to each Key Event and approved in the molAOP Builder (snapshot 2026-08-13).

How the pathway is wired:
- KE762: Activation, ionotropic GABA Receptor chloride channel -- [GABA receptor signaling]
- KE762: Activation, ionotropic GABA Receptor chloride channel leads to KE761: Increased, Chloride conductance
- KE761: Increased, Chloride conductance -- [GABA receptor signaling]
- KE761: Increased, Chloride conductance leads to KE1015: Increased, Neuronal synaptic inhibition
- KE1015: Increased, Neuronal synaptic inhibition -- [GABA and glutamate signalling in epileptogenesis]
- KE1015: Increased, Neuronal synaptic inhibition leads to KE1012: Increased, Inhibitory postsynaptic potential
- KE1012: Increased, Inhibitory postsynaptic potential -- [GABA and glutamate signalling in epileptogenesis]
- KE1012: Increased, Inhibitory postsynaptic potential leads to KE1014: Induction, Somatic muscle paralysis
- KE1014: Induction, Somatic muscle paralysis -- [Striated muscle contraction pathway]
- KE1014: Induction, Somatic muscle paralysis leads to KE1016: Inhibition, Feeding
- KE1014: Induction, Somatic muscle paralysis leads to KE351: Increased Mortality
- KE1016: Inhibition, Feeding leads to KE351: Increased Mortality

Linked pathways: GABA and glutamate signalling in epileptogenesis; GABA receptor signaling; Striated muscle contraction pathway
Notes on components:
- [GABA and glutamate signalling in epileptogenesis]: molAOP Builder mapping: medium confidence, undefined connection; assessment relationship=unclear, basis=likely, specificity=loose, coverage=keysteps; approved 2026-08-13T12:20:13.657748
- [GABA and glutamate signalling in epileptogenesis]: molAOP Builder mapping: medium confidence, other connection; assessment relationship=bidirectional, basis=likely, specificity=loose, coverage=keysteps; approved 2026-08-13T12:20:05.691252
- [GABA receptor signaling]: molAOP Builder mapping: high confidence, causative connection; assessment relationship=causative, basis=known, specificity=includes, coverage=keysteps; approved 2026-08-13T12:26:13.128082
- [GABA receptor signaling]: molAOP Builder mapping: high confidence, causative connection; assessment relationship=causative, basis=known, specificity=specific, coverage=keysteps; approved 2026-08-11T12:36:04.540248
- [Striated muscle contraction pathway]: molAOP Builder mapping: medium confidence, undefined connection; assessment relationship=unclear, basis=possible, specificity=includes, coverage=minor; approved 2026-08-11T11:49:53.740842
References:
- Martens M et al. (2022) Providing Adverse Outcome Pathways from the AOP-Wiki in a Semantic Web Format to Increase Usability and Accessibility of the Content Appl In Vitro Toxicol. PMID 35388368
- Martens M et al. (2018) Introducing WikiPathways as a Data-Source to Support Adverse Outcome Pathways for Regulatory Risk Assessment of Chemicals and Nanomaterials Front Genet. PMID 30622555